EML5 (Homo sapiens): relations recorded in Comparative Toxicogenomics Database
Pathway Commons computed the links between genes from records about chemicals. Many just mean that two genes share a chemical or a treatment in the cited papers.

EML5 is affected by 2-methylcholine [PMID 21179406]; CGP 52608 [PMID 28238834]; bisphenol A [PMID 29275510, 31601247, 32156529, 33221593, 35192832]; cisplatin [PMID 27392435]; coumarin [PMID 35688186]; cyclosporin A [PMID 27989131]; fulvestrant [PMID 31601247]; methylmercury chloride [PMID 28001369]; paracetamol [PMID 29067470, 33387578]; sodium arsenite [PMID 34032870]; sunitinib [PMID 31533062]; tanespimycin [PMID 31370342]; thimerosal [PMID 27188386]; valproic acid [PMID 24383497].
EML5 is in a complex with RORA.